Ligand: MMP7
Organism: Homo sapiens
Protein name: Matrilysin

Receptors in cell-cell communication lists:
- CD151 (CD151 antigen): listed by Baccin 2019 (via LIANA), CellTalkDB, Cellinker (via LIANA), ConnectomeDB2025, LIANA consensus, LRdb, NicheNet v2, OmniPath ligrecextra, Ramilowski 2015, connectomeDB2020, iTALK; secreted ligand; literature supported; PMID 16200075
- CD44 (CD44 antigen): listed by Baccin 2019 (via LIANA), CellTalkDB, Cellinker (via LIANA), ConnectomeDB2025, LIANA consensus, LRdb, NicheNet v2, OmniPath ligrecextra, Ramilowski 2015, connectomeDB2020, iTALK; secreted ligand; literature supported; PMID 11825873, 16189514
- ERBB4 (Receptor tyrosine-protein kinase erbB-4): listed by Baccin 2019 (via LIANA), CellTalkDB, Cellinker (via LIANA), LIANA consensus, LRdb, NicheNet v2, OmniPath ligrecextra, Ramilowski 2015, connectomeDB2020, iTALK; secreted ligand; literature supported; PMID 17638887
- CDH6 (Cadherin-6): listed by LRdb, OmniPath ligrecextra, Ramilowski 2015, iTALK; putative
- SDC1 (Syndecan-1): listed by CellTalkDB, LIANA consensus, NicheNet v2; PMID 26934670
- ITGB4 (Integrin beta-4): listed by NicheNet v2
- MMP1 (Interstitial collagenase): listed by NicheNet v2